Pathway figure: Metabolic and gene regulation of the production of varietal thiols
Paper: Microbial Contribution to Wine Aroma and Its Intended Use for Wine Quality Improvement. Ignacio Belda, et al. Molecules. 2017 Feb;22(2):189. PMC6155689, F5

Caption: Metabolic and gene regulation of the production of varietal thiols. The uptake of the precursors is mediated by general amino acid transporters. Gap1p and Opt1p transporters are responsible for the uptake of the major part of the cysteinylated and glutathionylated precursors, respectively. Once inside the cell, the cysteinylated precursors are cleaved by a carbon-sulphur β-lyase enzyme. Glutathionylated precursors, which enter the cell through Opt1p, are not cleaved directly, but they are degraded to the cysteinylated form as an intermediate in a multi-step pathway.
